Automatic matches of the figure's words to Homo sapiens gene names (unchecked): CRY1, STAT3, NANOG, TLR2, TLR4, GADD45A, MDM2, CLOCK, BMAL1, PER1

Caption: Mechanism of related signaling pathway. CRY1 regulates key oncogenic and immunomodulatory pathways, including: (1) cAMP/PKA/CREB signaling where CRY1 inhibits melanogenesis through PKA-mediated CREB phosphorylation; (2) HIF-1α signaling through CRY1-mediated destabilization of HIF-1α protein; (3) NF-κB signaling via CRY1-induced GSK3β interaction and inhibition of NF-κB prosurvival signaling; (4) STAT3 signaling via CRY1 silencing-induced NANOG reduction and p53 activation; (5) FOXO signaling via CRY1-induced FOXO1 ubiquitination and degradation; and (6) HH signaling where CRY1 inhibits Gli transcription factor nuclear translocation. These pathways collectively demonstrate CRY1’s multifaceted role in tumor progression Abbrevation: CREB, cAMP-response element binding protein; CRY, Cryptochrome; TNF-α, tumor necrosis factor α; TLR, toll-like receptors; p-p65, phosphorylated p65; FOXO, forkhead box O; HH, Hedgehog; SHH, Sonic Hedgehog; IHH, Indian Hedgehog; DHH, Desert Hedgehog
Paper: The roles of Cryptochrome-1: the circadian clock as a control point in cancer therapy. Yijia Liu, et al. J Transl Med. 2025;23(NA). PMC12175451, F2
Pathway figure: Related signaling pathway
